9'-hydroxy-aurachin D (cpd34654) in ModelSEED biochemistry

formula C25H33NO2, charge 0, mass 379.541; SMILES CC(C)=CC(O)C/C(C)=C/CC/C(C)=C/Cc1c(C)[nH]c2ccccc2c1=O; InChIKey ODRSQPIWTIGZOH-VAKGXLRMSA-N

MetaCyc CPD-15908

Formed in:
- NADPH + O2 + H+ + Aurachin D => H2O + NADP + 9'-hydroxy-aurachin D (rxn45537)
Consumed in:
- NADPH + O2 + H+ + 9'-hydroxy-aurachin D => H2O + NADP + aurachin RE (rxn46410)